Reaction catalysed:
- a phosphatidylglycerol + a membrane-derived-oligosaccharide D-glucose = a 1,2-diacyl-sn-glycerol + a membrane-derived-oligosaccharide 6-(glycerophospho)-D-glucose
Pathways recorded on its proteins:
- Glycan metabolism; osmoregulated periplasmic glucan (OPG) biosynthesis (37)

Swiss-Prot proteins (37 in 37 organisms):
- Citrobacter koseri (strain ATCC BAA-895 / CDC 4225-83 / SGSC4696): mdoB (A8AM07)
- Escherichia coli (strain 55989 / EAEC): mdoB (B7LE10)
- Escherichia coli (strain ATCC 8739 / DSM 1576 / NBRC 3972 / NCIMB 8545 / WDCM 00012 / Crooks): mdoB (B1IS59)
- Escherichia coli (strain K12 / MC4100 / BW2952): mdoB (C4ZT42)
- Escherichia coli (strain K12): mdoB (P39401)
- Escherichia coli (strain SE11): mdoB (B6I2P2)
- Escherichia coli (strain SMS-3-5 / SECEC): mdoB (B1LEG3)
- Escherichia coli (strain UTI89 / UPEC): mdoB (Q1R2E6)
- Escherichia coli O127:H6 (strain E2348/69 / EPEC): mdoB (B7UQY8)
- Escherichia coli O139:H28 (strain E24377A / ETEC): mdoB (A7ZVP9)
- Escherichia coli O157:H7: mdoB (Q8XB59)
- Escherichia coli O157:H7 (strain EC4115 / EHEC): mdoB (B5Z4P2)
- Escherichia coli O17:K52:H18 (strain UMN026 / ExPEC): mdoB (B7NH28)
- Escherichia coli O45:K1 (strain S88 / ExPEC): mdoB (B7MNB1)
- Escherichia coli O6:H1 (strain CFT073 / ATCC 700928 / UPEC): mdoB (Q8FA73)
- Escherichia coli O6:K15:H31 (strain 536 / UPEC): mdoB (Q0T8V3)
- Escherichia coli O7:K1 (strain IAI39 / ExPEC): mdoB (B7NVC9)
- Escherichia coli O8 (strain IAI1): mdoB (B7LXS2)
- Escherichia coli O81 (strain ED1a): mdoB (B7N380)
- Escherichia coli O9:H4 (strain HS): mdoB (A8A888)
- Escherichia fergusonii (strain ATCC 35469 / DSM 13698 / CCUG 18766 / IAM 14443 / JCM 21226 / LMG 7866 / NBRC 102419 / NCTC 12128 / CDC 0568-73): mdoB (B7LMY4)
- Salmonella agona (strain SL483): mdoB (B5F500)
- Salmonella arizonae (strain ATCC BAA-731 / CDC346-86 / RSK2980): mdoB (A9MRX7)
- Salmonella choleraesuis (strain SC-B67): mdoB (Q57G63)
- Salmonella dublin (strain CT_02021853): mdoB (B5FTA1)
- Salmonella heidelberg (strain SL476): mdoB (B4TGX6)
- Salmonella newport (strain SL254): mdoB (B4T4E6)
- Salmonella paratyphi B (strain ATCC BAA-1250 / SPB7): mdoB (A9N7A9)
- Salmonella schwarzengrund (strain CVM19633): mdoB (B4TU18)
- Salmonella typhi: mdoB (Q8Z0W2)
- Salmonella typhimurium (strain LT2 / SGSC1412 / ATCC 700720): mdoB (Q8ZJX6)
- Shigella boydii serotype 18 (strain CDC 3083-94 / BS512): mdoB (B2TZP2)
- Shigella flexneri: mdoB (Q83IH7)
- Xanthomonas campestris pv. campestris (strain ATCC 33913 / DSM 3586 / NCPPB 528 / LMG 568 / P 25): opgB (Q8PDD7)
- Xanthomonas campestris pv. campestris (strain B100): opgB (B0RMT0)
- Xanthomonas citri pv. citri (strain 306): opgB (Q8PQA7)
- Xanthomonas euvesicatoria pv. vesicatoria (strain 85-10) (Xanthomonas campestris pv. vesicatoria): opgB (Q3BYI6)

This is EC 2.7.8.20, phosphatidylglycerol--membrane-oligosaccharide glycerophosphotransferase.
Other names: phosphoglycerol transferase
Class: Transferases (EC 2.-.-.-) > Transferring phosphorus-containing groups (EC 2.7.-.-) > Transferases for other substituted phosphate groups (EC 2.7.8.-)
Comments:
- 1,2-beta- and 1,6-beta-linked glucose residues in membrane polysaccharides and in synthetic glucosides can act as acceptors.
